Left side:
- N(7)-methyl-GTP [7-methyl-GTP(3−)]: CHEBI:87133; formula C11H15N5O14P3, charge -3; SMILES C[n+]1cn([C@@H]2O[C@H](COP(=O)([O-])OP(=O)([O-])OP(=O)([O-])[O-])[C@@H](O)[C@H]2O)c2nc(N)[nH]c(=O)c21
- H2O [water]: CHEBI:15377; formula H2O, charge 0; SMILES O
Right side:
- N(7)-methyl-GMP [7-methylguanosine 5'-phosphate(1−)]: CHEBI:58285; formula C11H15N5O8P, charge -1; SMILES C[n+]1cn([C@@H]2O[C@H](COP(=O)([O-])[O-])[C@@H](O)[C@H]2O)c2nc(N)[nH]c(=O)c21
- diphosphate [diphosphate(3−)]: CHEBI:33019; formula HO7P2, charge -3; SMILES O=P([O-])([O-])OP(=O)([O-])O
- H(+) [hydron]: CHEBI:15378; formula H, charge 1; SMILES [H+]
Reaction SMILES (left to right): C[N+]1=CN([C@@H]2O[C@H](COP(=O)([O-])OP(=O)([O-])OP(=O)([O-])[O-])[C@@H](O)[C@H]2O)C2=C1C(=O)NC(N)=N2.[H]O[H]>>C[N+]1=CN([C@@H]2O[C@H](COP(=O)([O-])[O-])[C@@H](O)[C@H]2O)C2=C1C(=O)NC(N)=N2.O=P([O-])([O-])OP(=O)([O-])O.[H+]
Status: approved, chemically balanced.

Enzymes curated in Swiss-Prot (94 proteins, 94 organisms):
- Escherichia coli (strain K12): yceF, 7-methyl-GTP pyrophosphatase (P0A729; experimental; PMID:24210219)
- Salmonella typhimurium (strain LT2 / SGSC1412 / ATCC 700720): yceF, 7-methyl-GTP pyrophosphatase (P58627; experimental; PMID:24210219)
- Albidiferax ferrireducens (strain ATCC BAA-621 / DSM 15236 / T118) (Rhodoferax ferrireducens): Rfer_1726, 7-methyl-GTP pyrophosphatase (Q21XP8; by sequence model)
- Alcanivorax borkumensis (strain ATCC 700651 / DSM 11573 / NCIMB 13689 / SK2): ABO_1064, 7-methyl-GTP pyrophosphatase (Q0VQN6; by sequence model)
- Aliivibrio fischeri (strain ATCC 700601 / ES114) (Vibrio fischeri): VF_1746, 7-methyl-GTP pyrophosphatase (Q5E405; by sequence model)
- Alkalilimnicola ehrlichii (strain ATCC BAA-1101 / DSM 17681 / MLHE-1): Mlg_1427, 7-methyl-GTP pyrophosphatase (Q0A8R1; by sequence model)
- Aromatoleum aromaticum (strain DSM 19018 / LMG 30748 / EbN1) (Azoarcus sp. (strain EbN1)): AZOSEA30990, 7-methyl-GTP pyrophosphatase (Q5P0E0; by sequence model)
- Bartonella henselae (strain ATCC 49882 / DSM 28221 / CCUG 30454 / Houston 1) (Rochalimaea henselae): BH00020, 7-methyl-GTP pyrophosphatase (Q6G5B0; by sequence model)
- Bartonella quintana (strain Toulouse) (Rochalimaea quintana): BQ00020, 7-methyl-GTP pyrophosphatase (Q6G1B6; by sequence model)
- Bdellovibrio bacteriovorus (strain ATCC 15356 / DSM 50701 / NCIMB 9529 / HD100): Bd2448, 7-methyl-GTP pyrophosphatase (Q6MKE8; by sequence model)
- Bordetella avium (strain 197N): BAV1115, 7-methyl-GTP pyrophosphatase (Q2KUK9; by sequence model)
- Bordetella bronchiseptica (strain ATCC BAA-588 / NCTC 13252 / RB50) (Alcaligenes bronchisepticus): BB3762, 7-methyl-GTP pyrophosphatase (Q7WD16; by sequence model)
- Bordetella parapertussis (strain 12822 / ATCC BAA-587 / NCTC 13253): BPP3311, 7-methyl-GTP pyrophosphatase (Q7W5I0; by sequence model)
- Bordetella pertussis (strain Tohama I / ATCC BAA-589 / NCTC 13251): BP2447, 7-methyl-GTP pyrophosphatase (Q7VW25; by sequence model)
- Brucella abortus (strain 2308): BAB1_2069, 7-methyl-GTP pyrophosphatase (Q2YR05; by sequence model)
- Brucella abortus biovar 1 (strain 9-941): BruAb1_2043, 7-methyl-GTP pyrophosphatase (Q57AJ0; by sequence model)
- Brucella melitensis biotype 1 (strain ATCC 23456 / CCUG 17765 / NCTC 10094 / 16M): BMEI2059, 7-methyl-GTP pyrophosphatase (Q8YE19; by sequence model)
- Brucella suis biovar 1 (strain 1330): maf-2, 7-methyl-GTP pyrophosphatase (Q8FY22; by sequence model)
- Burkholderia lata (strain ATCC 17760 / DSM 23089 / LMG 22485 / NCIMB 9086 / R18194 / 383): Bcep18194_A4229, 7-methyl-GTP pyrophosphatase (Q39I90; by sequence model)
- Burkholderia mallei (strain ATCC 23344): BMA0526, 7-methyl-GTP pyrophosphatase (Q62LU6; by sequence model)
- Burkholderia orbicola (strain AU 1054): Bcen_0637, 7-methyl-GTP pyrophosphatase (Q1BXV8; by sequence model)
- Burkholderia pseudomallei (strain 1710b): BURPS1710b_2911, 7-methyl-GTP pyrophosphatase (Q3JQ61; by sequence model)
- Burkholderia pseudomallei (strain K96243): BPSL2446, 7-methyl-GTP pyrophosphatase (Q63S79; by sequence model)
- Burkholderia thailandensis (strain ATCC 700388 / DSM 13276 / CCUG 48851 / CIP 106301 / E264): BTH_I1713, 7-methyl-GTP pyrophosphatase (Q2SXV1; by sequence model)
- Chelativorans sp. (strain BNC1): Meso_3479, 7-methyl-GTP pyrophosphatase (Q11CM5; by sequence model)
- Chromobacterium violaceum (strain ATCC 12472 / DSM 30191 / JCM 1249 / CCUG 213 / NBRC 12614 / NCIMB 9131 / NCTC 9757 / MK): CV_3420, 7-methyl-GTP pyrophosphatase (Q7NSK3; by sequence model)
- Chromohalobacter israelensis (strain ATCC BAA-138 / DSM 3043 / CIP 106854 / NCIMB 13768 / 1H11) (Chromohalobacter salexigens): Csal_1596, 7-methyl-GTP pyrophosphatase (Q1QX59; by sequence model)
- Colwellia psychrerythraea (strain 34H / ATCC BAA-681) (Vibrio psychroerythus): CPS_2292, 7-methyl-GTP pyrophosphatase (Q482K5; by sequence model)
- Cupriavidus metallidurans (strain ATCC 43123 / DSM 2839 / NBRC 102507 / CH34) (Ralstonia metallidurans): Rmet_2434, 7-methyl-GTP pyrophosphatase (Q1LKL5; by sequence model)
- Cupriavidus pinatubonensis (strain JMP 134 / LMG 1197) (Cupriavidus necator (strain JMP 134)): Reut_A2269, 7-methyl-GTP pyrophosphatase (Q46Z01; by sequence model)
- Dechloromonas aromatica (strain RCB): Daro_2011, 7-methyl-GTP pyrophosphatase (Q47EH5; by sequence model)
- Dictyostelium discoideum (Social amoeba): DDB_G0281937, 7-methyl-GTP pyrophosphatase (Q54TC5; by similarity)
- Escherichia coli (strain UTI89 / UPEC): yceF1, 7-methyl-GTP pyrophosphatase (Q1RD70; by sequence model)
- Escherichia coli O157:H7: yceF, 7-methyl-GTP pyrophosphatase (P58626; by sequence model)
- Escherichia coli O6:H1 (strain CFT073 / ATCC 700928 / UPEC): yceF, 7-methyl-GTP pyrophosphatase (Q8FIP6; by sequence model)
- Escherichia coli O6:K15:H31 (strain 536 / UPEC): yceF1, 7-methyl-GTP pyrophosphatase (Q0TIY7; by sequence model)
- Hahella chejuensis (strain KCTC 2396): HCH_02139, 7-methyl-GTP pyrophosphatase (Q2SK56; by sequence model)
- Hydrogenovibrio crunogenus (strain DSM 25203 / XCL-2) (Thiomicrospira crunogena): Tcr_0706, 7-methyl-GTP pyrophosphatase (Q31HS1; by sequence model)
- Idiomarina loihiensis (strain ATCC BAA-735 / DSM 15497 / L2-TR): IL1346, 7-methyl-GTP pyrophosphatase (Q5QZ35; by sequence model)
- Mesorhizobium japonicum (strain LMG 29417 / CECT 9101 / MAFF 303099) (Mesorhizobium loti (strain MAFF 303099)): mlr4491, 7-methyl-GTP pyrophosphatase (Q98DY4; by sequence model)
- Methylobacillus flagellatus (strain ATCC 51484 / DSM 6875 / VKM B-1610 / KT): Mfla_1513, 7-methyl-GTP pyrophosphatase (Q1H156; by sequence model)
- Methylococcus capsulatus (strain ATCC 33009 / NCIMB 11132 / Bath): MCA2007, 7-methyl-GTP pyrophosphatase (Q606K9; by sequence model)
- Neisseria gonorrhoeae (strain ATCC 700825 / FA 1090): NGO_2175, 7-methyl-GTP pyrophosphatase (Q5F4W9; by sequence model)
- Neisseria meningitidis serogroup A / serotype 4A (strain DSM 15465 / Z2491): NMA0546, 7-methyl-GTP pyrophosphatase (Q9JW50; by sequence model)
- Neisseria meningitidis serogroup B (strain ATCC BAA-335 / MC58): NMB1909, 7-methyl-GTP pyrophosphatase (Q9JXS2; by sequence model)
- Nitrosococcus oceani (strain ATCC 19707 / BCRC 17464 / JCM 30415 / NCIMB 11848 / C-107): Noc_1720, 7-methyl-GTP pyrophosphatase (Q3JAF4; by sequence model)
- Nitrosomonas europaea (strain ATCC 19718 / CIP 103999 / KCTC 2705 / NBRC 14298): NE1642, 7-methyl-GTP pyrophosphatase (Q82U64; by sequence model)
- Nitrosospira multiformis (strain ATCC 25196 / NCIMB 11849 / C 71): Nmul_A1068, 7-methyl-GTP pyrophosphatase (Q2YA50; by sequence model)
- Paraburkholderia xenovorans (strain LB400): Bxeno_A3340, 7-methyl-GTP pyrophosphatase (Q13VL1; by sequence model)
- Pectobacterium atrosepticum (strain SCRI 1043 / ATCC BAA-672) (Erwinia carotovora subsp. atroseptica): ECA1791, 7-methyl-GTP pyrophosphatase (Q6D694; by sequence model)
- Photobacterium profundum (strain SS9): PBPRA1189, 7-methyl-GTP pyrophosphatase (Q6LSX6; by sequence model)
- Photorhabdus laumondii subsp. laumondii (strain DSM 15139 / CIP 105565 / TT01) (Photorhabdus luminescens subsp. laumondii): plu2839, 7-methyl-GTP pyrophosphatase (Q7N380; by sequence model)
- Polaromonas sp. (strain JS666 / ATCC BAA-500): Bpro_3654, 7-methyl-GTP pyrophosphatase (Q126I4; by sequence model)
- Pseudoalteromonas atlantica (strain T6c / ATCC BAA-1087): Patl_2128, 7-methyl-GTP pyrophosphatase (Q15TZ2; by sequence model)
- Pseudoalteromonas translucida (strain TAC 125): PSHAa1813, 7-methyl-GTP pyrophosphatase (Q3IHD5; by sequence model)
- Pseudomonas aeruginosa (strain ATCC 15692 / DSM 22644 / CIP 104116 / JCM 14847 / LMG 12228 / 1C / PRS 101 / PAO1): PA2972, 7-methyl-GTP pyrophosphatase (Q9HZN2; by sequence model)
- Pseudomonas fluorescens (strain ATCC BAA-477 / NRRL B-23932 / Pf-5): PFL_1791, 7-methyl-GTP pyrophosphatase (Q4KFS2; by sequence model)
- Pseudomonas fluorescens (strain Pf0-1): Pfl01_4162, 7-methyl-GTP pyrophosphatase (Q3K8K5; by sequence model)
- Pseudomonas putida (strain ATCC 47054 / DSM 6125 / CFBP 8728 / NCIMB 11950 / KT2440): maf-2, 7-methyl-GTP pyrophosphatase (Q88LM1; by sequence model)
- Pseudomonas savastanoi pv. phaseolicola (strain 1448A / Race 6) (Pseudomonas syringae pv. phaseolicola (strain 1448A / Race 6)): PSPPH_1636, 7-methyl-GTP pyrophosphatase (Q48L46; by sequence model)
- Pseudomonas syringae pv. syringae (strain B728a): Psyr_1642, 7-methyl-GTP pyrophosphatase (Q4ZVY2; by sequence model)
- Pseudomonas syringae pv. tomato (strain ATCC BAA-871 / DC3000): maf-1, 7-methyl-GTP pyrophosphatase (Q87YG2; by sequence model)
- Ralstonia nicotianae (strain ATCC BAA-1114 / GMI1000) (Ralstonia solanacearum): RSc1046, 7-methyl-GTP pyrophosphatase (P58633; by sequence model)
- Rhizobium etli (strain ATCC 51251 / DSM 11541 / JCM 21823 / NBRC 15573 / CFN 42): RHE_CH00002, 7-methyl-GTP pyrophosphatase (Q2KEA0; by sequence model)
- Rhizobium johnstonii (strain DSM 114642 / LMG 32736 / 3841) (Rhizobium leguminosarum bv. viciae): RL0002, 7-methyl-GTP pyrophosphatase (Q1MNF5; by sequence model)
- Rhizobium meliloti (strain 1021) (Ensifer meliloti) (Sinorhizobium meliloti): R00002, 7-methyl-GTP pyrophosphatase (Q92TF1; by sequence model)
- Saccharophagus degradans (strain 2-40 / ATCC 43961 / DSM 17024): Sde_1624, 7-methyl-GTP pyrophosphatase (Q21K93; by sequence model)
- Salmonella choleraesuis (strain SC-B67): yceF1, 7-methyl-GTP pyrophosphatase (Q57QG8; by sequence model)
- Salmonella paratyphi A (strain ATCC 9150 / SARB42): yceF1, 7-methyl-GTP pyrophosphatase (Q5PGT7; by sequence model)
- Salmonella typhi: yceF, 7-methyl-GTP pyrophosphatase (P58628; by sequence model)
- Shewanella denitrificans (strain OS217 / ATCC BAA-1090 / DSM 15013): Sden_2299, 7-methyl-GTP pyrophosphatase (Q12LU7; by sequence model)
- Shewanella frigidimarina (strain NCIMB 400): Sfri_1493, 7-methyl-GTP pyrophosphatase (Q084H1; by sequence model)
- Shewanella oneidensis (strain ATCC 700550 / JCM 31522 / CIP 106686 / LMG 19005 / NCIMB 14063 / MR-1): SO_2782, 7-methyl-GTP pyrophosphatase (Q8EDG7; by sequence model)
- Shewanella sp. (strain MR-4): Shewmr4_2402, 7-methyl-GTP pyrophosphatase (Q0HHJ4; by sequence model)
- Shewanella sp. (strain MR-7): Shewmr7_2472, 7-methyl-GTP pyrophosphatase (Q0HTU8; by sequence model)
- Shigella boydii serotype 4 (strain Sb227): yceF1, 7-methyl-GTP pyrophosphatase (Q31ZE2; by sequence model)
- Shigella flexneri: yceF, 7-methyl-GTP pyrophosphatase (P0A730; by sequence model)
- Shigella sonnei (strain Ss046): yceF1, 7-methyl-GTP pyrophosphatase (Q3Z330; by sequence model)
- Sodalis glossinidius (strain morsitans): SG1054, 7-methyl-GTP pyrophosphatase (Q2NU46; by sequence model)
- Syntrophotalea carbinolica (strain DSM 2380 / NBRC 103641 / GraBd1) (Pelobacter carbinolicus): Pcar_1221, 7-methyl-GTP pyrophosphatase (Q3A587; by sequence model)
- Thiobacillus denitrificans (strain ATCC 25259 / T1): Tbd_1557, 7-methyl-GTP pyrophosphatase (Q3SIL8; by sequence model)
- Vibrio cholerae serotype O1 (strain ATCC 39315 / El Tor Inaba N16961): VC_2027, 7-methyl-GTP pyrophosphatase (Q9KQH1; by sequence model)
- Vibrio parahaemolyticus serotype O3:K6 (strain RIMD 2210633): VP2060, 7-methyl-GTP pyrophosphatase (Q87N16; by sequence model)
- Vibrio vulnificus (strain CMCP6): VV1_3015, 7-methyl-GTP pyrophosphatase (Q8D8G2; by sequence model)
- Vibrio vulnificus (strain YJ016): VV1269, 7-methyl-GTP pyrophosphatase (Q7MM04; by sequence model)
- Xanthomonas campestris pv. campestris (strain 8004): XC_3232, 7-methyl-GTP pyrophosphatase (Q4URP7; by sequence model)
- Xanthomonas campestris pv. campestris (strain ATCC 33913 / DSM 3586 / NCPPB 528 / LMG 568 / P 25): XCC1013, 7-methyl-GTP pyrophosphatase (Q8PBV4; by sequence model)
- Xanthomonas citri pv. citri (strain 306): XAC1120, 7-methyl-GTP pyrophosphatase (Q8PNF1; by sequence model)
- Xanthomonas oryzae pv. oryzae (strain KACC10331 / KXO85): XOO0876, 7-methyl-GTP pyrophosphatase (Q5H4J1; by sequence model)
- Xanthomonas oryzae pv. oryzae (strain MAFF 311018): XOO0800, 7-methyl-GTP pyrophosphatase (Q2P7C2; by sequence model)
- Yersinia pestis: YPO1593, 7-methyl-GTP pyrophosphatase (P58635; by sequence model)
- Yersinia pestis bv. Antiqua (strain Antiqua): YPA_1932, 7-methyl-GTP pyrophosphatase (Q1C6M4; by sequence model)
- Yersinia pestis bv. Antiqua (strain Nepal516): YPN_2036, 7-methyl-GTP pyrophosphatase (Q1CI15; by sequence model)
- Yersinia pseudotuberculosis serotype I (strain IP32953): YPTB2477, 7-methyl-GTP pyrophosphatase (Q669K7; by sequence model)

Literature: PMID:24210219

These participants make up RHEA:58744: N(7)-methyl-GTP + H2O = N(7)-methyl-GMP + diphosphate + H(+)
Gene Ontology function: GO:0047429 nucleoside triphosphate diphosphatase activity
Cross-references: EcoCyc RXN0-7079; MetaCyc RXN0-7079
Specific form of: a ribonucleoside 5'-triphosphate + H2O = a ribonucleoside 5'-phosphate + diphosphate + H(+) (RHEA:23996)
